Candidate Homo sapiens genes, from OCR of the figure and alias matching: CPZ, TRPV4, IL1B, CA1

Caption: Possible mechanisms by which TRPV4 activation caused oligodendrocyte apoptosis and demyelination. TRPV4 activation induced by CPZ or LPS increases Ca2+ influx and glial activation, which promotes the release of TNF-α and IL-1β by activating the NF-κB signaling pathway. The production of proinflammatory cytokines results in oligodendrocyte apoptosis and demyelination. The TRPV4 inhibitor RN-1734 inhibits the NF-κB signaling pathway, decreases the level of proinflammatory cytokines and rescues oligodendrocyte damage and demyelination.
Paper: TRPV4 Inhibition Improved Myelination and Reduced Glia Reactivity and Inflammation in a Cuprizone-Induced Mouse Model of Demyelination. Meiying Liu, et al. Front Cell Neurosci. 2018;12:392. PMC6230558, F6
Pathway figure: TRPV4 activation caused oligodendrocyte apoptosis and demyelination
